Pathway: L-isoleucine biosynthesis
Organism: Synechococcus elongatus (strain ATCC 33912 / PCC 7942 / FACHB-805) (Anacystis nidulans R2)

Class: Amino-acid biosynthesis

Sub-pathway: L-isoleucine from 2-oxobutanoate
Step 2 of 4: Ketol-acid reductoisomerase (NADP(+)), gene ilvC (Synpcc7942_1552), UniProt Q31MY7, EC 1.1.1.86
  (2R)-2,3-dihydroxy-3-methylbutanoate + NADP(+) = (2S)-2-acetolactate + NADPH + H(+) [RHEA:22068]
  (2R,3R)-2,3-dihydroxy-3-methylpentanoate + NADP(+) = (S)-2-ethyl-2-hydroxy-3-oxobutanoate + NADPH + H(+) [RHEA:13493]
  Cofactors: Mg(2+)
  Evidence for the pathway: by sequence model
Step 3 of 4: Dihydroxy-acid dehydratase, gene ilvD (Synpcc7942_0626), UniProt Q31QL1, EC 4.2.1.9
  (2R)-2,3-dihydroxy-3-methylbutanoate => 3-methyl-2-oxobutanoate + H2O [RHEA:24809]
  (2R,3R)-2,3-dihydroxy-3-methylpentanoate => (S)-3-methyl-2-oxopentanoate + H2O [RHEA:27694]
  Cofactors: [2Fe-2S] cluster, Mg(2+)
  Function: Functions in the biosynthesis of branched-chain amino acids. Catalyzes the dehydration of (2R,3R)-2,3-dihydroxy-3-methylpentanoate (2,3-dihydroxy-3-methylvalerate) into 2-oxo-3-methylpentanoate (2-oxo-3-methylvalerate) and of (2R)-2,3-dihydroxy-3-methylbutanoate (2,3-dihydroxyisovalerate) into 2-oxo-3-methylbutanoate (2-oxoisovalerate), the penultimate precursor to L-isoleucine and L-valine, respectively.
  Evidence for the pathway: by sequence model
